Pathway figure: Ubiquitin-mediated regulation of JAK-STAT signaling in embryonic stem cells
Paper: Ubiquitin-mediated regulation of JAK-STAT signaling in embryonic stem cells. Shigetsugu Hatakeyama. JAKSTAT. 2012 Jul 1;1(3):168-175. PMC3670240, F1
Text mining of the figure suggests these Homo sapiens genes: LIF, LIFR, GRB2, STAT3, TRIM8, GSK3B, TBX3, NANOG, TRIM6, MYC

Caption: Figure 1. Regulation of the LIF-mediated signaling pathway in mouse ESCs. LIF causes heterodimerization of LIFR and gp130. LIF causes phosphorylation and activation of JAK, which is tethered to the intracellular region of gp130. Activated JAK phosphorylates gp130 and its tyrosine phosphorylations causes interaction with STAT3. Then STAT3 is also tyrosine-phosphorylated by JAK and is homodimerized via its SH2 domains. The dimerized STAT3 translocates to the nucleus and activates target gene transcription. JAK-STAT3 activates Klf4, which maintains Oct3/4 expression via Nanog. JAK activates PI3K, which acts as an activator for AKT. AKT then upregulates Tbx3 as another pluripotency gene. The JAK-STAT pathway is negatively regulated by several inhibitory systems: dephosphorylation by tyrosine phosphatases including SHP and physical inhibition or ubiquitin-mediated degradation of JAK by SOCS. JAK phosphorylates SHP and then SHP interacts with the Grb2/SOS complex to activate the MAPK pathway, leading to inhibition of Tbx3 and Nanog. TRIM8 likely negatively regulates Hsp90β-mediated translocation of STAT3 into the nucleus of ESCs. SLIM is an E3 ubiquitin ligase that negatively regulates the JAK-STAT signal pathway, but SLIM is expressed at a low level in mouse ESCs. P, phosphorylation.
